Reaction: ubiquinone-8 + pyruvate + H2O = CO2 + ubiquinol-8 + acetate
Mass and charge balanced.
Compounds:
- ubiquinone-8 (MNXM1368798; chebi:61683), C49H74O4, charge 0, SMILES COC1=C(OC)C(=O)C(C/C=C(\C)CC/C=C(\C)CC/C=C(\C)CC/C=C(\C)CC/C=C(\C)CC/C=C(\C)CC/C=C(\C)CCC=C(C)C)=C(C)C1=O
- pyruvate (MNXM23; chebi:15361), C3H3O3, charge -1, SMILES CC(=O)C(=O)[O-]
- H2O (WATER; mnx:WATER), H2O, charge 0, SMILES [H]O[H]
- CO2 (MNXM13; chebi:16526), CO2, charge 0, SMILES O=C=O
- ubiquinol-8 (MNXM191; chebi:61682), C49H76O4, charge 0, SMILES COC1=C(O)C(C)=C(C/C=C(\C)CC/C=C(\C)CC/C=C(\C)CC/C=C(\C)CC/C=C(\C)CC/C=C(\C)CC/C=C(\C)CCC=C(C)C)C(O)=C1OC
- acetate (MNXM26; chebi:30089), C2H3O2, charge -1, SMILES CC(=O)[O-]

The same reaction in each source database:
- BiGG: Acetate + CO2 CO2 + Ubiquinol-8 = H2O H2O + Pyruvate + Ubiquinone-8
- ModelSEED: H2O + Pyruvate + Ubiquinone-8 = CO2 + Acetate + Ubiquinol-8
- ModelSEED: H2O + Pyruvate + Ubiquinone-8 = CO2 + Acetate + ubiquinol(8)
- VMH: Water + Pyruvate + Ubiquinone-8 => Carbon dioxide + Acetate + Ubiquinol-8

Names: Pyruvate oxidase; pyruvic (cytochrome b1) dehydrogenase; RXN-11496.c.metaexp.CPD-9956_UBIQUINONE-8; pyruvate dehydrogenase; pyruvate dehydrogenase (cytochrome) (incorrect); pyruvate dehydrogenase (quinone); pyruvate oxidase; pyruvate oxidase (ambiguous); pyruvate:ubiquinone oxidoreductase; pyruvate:ubiquinone-8-oxidoreductase; pyruvic dehydrogenase; Pyruvate dehydrogenase; PYRUVOXID-RXN.c; Pyruvate dehydrogenase (cytochrome); Pyruvic dehydrogenase; RXN-11496.p.metaexp.CPD-9956_UBIQUINONE-8
EC numbers: 1.2.2.2 (Deleted entry); 1.2.5.1 (pyruvate dehydrogenase (quinone))
Source identifiers: BiGG POX, ModelSEED rxn09167, ModelSEED rxn28122, ModelSEED rxn37078, VMH POX
MetaNetX MNXR103067
